Glutamic dehydrogenase (Glutamate dehydrogenase 1a, glud1a, UniProt Q6NZ29)

Organism: not recorded

Reactions catalysed
L-Glutamic acid + NAD + Water <=> Oxoglutaric acid + Ammonia + NADH + Hydrogen Ion